tyrosyl-valyl-alanyl-aspartic acid fluoromethyl ketone
Homo sapiens, Comparative Toxicogenomics Database, MeSH C425776

Tyrosyl-valyl-alanyl-aspartic acid fluoromethyl ketone analog results in decreased cleavage of protein:
- CASP1 (PMID 30796460)

Interactions in context:
- tyrosyl-valyl-alanyl-aspartic acid fluoromethyl ketone analog inhibits the reaction [Asbestos, Serpentine results in increased expression of CASP1 protein modified form] (PMID 23017228)
- tyrosyl-valyl-alanyl-aspartic acid fluoromethyl ketone analog inhibits the reaction [[Cadmium Chloride co-treated with Lipopolysaccharides] results in increased cleavage of CASP1 protein] (PMID 26809137)
- tyrosyl-valyl-alanyl-aspartic acid fluoromethyl ketone analog inhibits the reaction [Cadmium Chloride results in increased cleavage of CASP1 protein] (PMID 30796460)
- tyrosyl-valyl-alanyl-aspartic acid fluoromethyl ketone analog inhibits the reaction [Ethanol results in increased secretion of HMGB1 protein] (PMID 26079697)
- tyrosyl-valyl-alanyl-aspartic acid fluoromethyl ketone analog inhibits the reaction [Adenosine Triphosphate results in increased cleavage of and results in increased secretion of IL1B protein] (PMID 29960001)
- tyrosyl-valyl-alanyl-aspartic acid fluoromethyl ketone analog inhibits the reaction [Antigens, Bacterial results in increased cleavage of and results in increased secretion of IL1B protein] (PMID 29960001)
- tyrosyl-valyl-alanyl-aspartic acid fluoromethyl ketone analog inhibits the reaction [Asbestos, Amphibole results in increased secretion of IL1B protein] (PMID 23017228)
- tyrosyl-valyl-alanyl-aspartic acid fluoromethyl ketone analog inhibits the reaction [Asbestos, Serpentine results in increased secretion of IL1B protein] (PMID 23017228)
- tyrosyl-valyl-alanyl-aspartic acid fluoromethyl ketone analog inhibits the reaction [[Cadmium Chloride co-treated with Lipopolysaccharides] results in increased cleavage of IL1B protein] (PMID 26809137)
- tyrosyl-valyl-alanyl-aspartic acid fluoromethyl ketone analog inhibits the reaction [Cadmium Chloride results in increased cleavage of IL1B protein] (PMID 30796460)
- tyrosyl-valyl-alanyl-aspartic acid fluoromethyl ketone analog inhibits the reaction [[Lipopolysaccharides co-treated with Silicon Dioxide] results in increased secretion of IL1B protein] (PMID 30414920)
- tyrosyl-valyl-alanyl-aspartic acid fluoromethyl ketone analog inhibits the reaction [Lipopolysaccharides results in increased secretion of IL1B protein] (PMID 30414920)
- tyrosyl-valyl-alanyl-aspartic acid fluoromethyl ketone analog inhibits the reaction [Poly dA-dT results in increased cleavage of and results in increased secretion of IL1B protein] (PMID 29960001)
- tyrosyl-valyl-alanyl-aspartic acid fluoromethyl ketone analog inhibits the reaction [Uric Acid results in increased cleavage of and results in increased secretion of IL1B protein] (PMID 29960001)
- tyrosyl-valyl-alanyl-aspartic acid fluoromethyl ketone inhibits the reaction [Asbestos, Crocidolite results in increased secretion of IL1B protein] (PMID 24760326)
- tyrosyl-valyl-alanyl-aspartic acid fluoromethyl ketone inhibits the reaction [Lipopolysaccharides results in increased secretion of IL1B protein] (PMID 24760326)
- tyrosyl-valyl-alanyl-aspartic acid fluoromethyl ketone inhibits the reaction [Nanotubes, Carbon results in increased secretion of IL1B protein] (PMID 24760326)
- tyrosyl-valyl-alanyl-aspartic acid fluoromethyl ketone inhibits the reaction [[Tetradecanoylphorbol Acetate co-treated with nickel chloride] results in increased secretion of IL1B protein] (PMID 24158569)

Effects on cell and tissue processes:
- tyrosyl-valyl-alanyl-aspartic acid fluoromethyl ketone analog inhibits the reaction [LGALS9 protein results in increased apoptotic process], in T-Lymphocytes, Cell Line, Tumor (PMID 12646627)
- tyrosyl-valyl-alanyl-aspartic acid fluoromethyl ketone analog inhibits the reaction [Cadmium Chloride results in decreased plasma membrane organization], in Kidney Tubules, Proximal, Epithelial Cells, Cell Line (PMID 30796460)
- tyrosyl-valyl-alanyl-aspartic acid fluoromethyl ketone analog inhibits the reaction [Asbestos, Amphibole results in increased protein oxidation], in Macrophages, Cell Line, Tumor (PMID 23017228)
- tyrosyl-valyl-alanyl-aspartic acid fluoromethyl ketone analog inhibits the reaction [Asbestos, Serpentine results in increased protein oxidation], in Macrophages, Cell Line, Tumor (PMID 23017228)
- tyrosyl-valyl-alanyl-aspartic acid fluoromethyl ketone analog inhibits the reaction [Asbestos, Crocidolite results in increased pyroptosis], in Peritoneum, Epithelial Cells, Cell Line (PMID 24885895)
- tyrosyl-valyl-alanyl-aspartic acid fluoromethyl ketone analog inhibits the reaction [[Cadmium Chloride co-treated with Lipopolysaccharides] results in increased pyroptosis], in Human Umbilical Vein Endothelial Cells (PMID 26809137)
